# MYC-MAX-BLOC1S1 complex

Organism: Homo sapiens

## Subunits
Biogenesis of lysosome-related organelles complex 1 subunit 1 (BLOC1S1, UniProt P78537). Component of the BLOC-1 complex, a complex that is required for normal biogenesis of lysosome-related organelles (LRO), such as platelet dense granules and melanosomes. In concert with the AP-3 complex, the BLOC-1 complex is required to target membrane protein cargos into vesicles assembled at cell bodies for delivery into neurites and nerve terminals. The BLOC-1 complex, in association with SNARE proteins, is also proposed to be involved in neurite extension. May negatively regulate aerobic respiration through mitochondrial protein lysine-acetylation. May counteract the action of the deacetylase SIRT3 by acetylating and regulating proteins of the mitochondrial respiratory chain including ATP5A1 and NDUFA9.
Protein max (MAX, UniProt P61244). Transcription regulator. Forms a sequence-specific DNA-binding protein complex with MYC or MAD which recognizes the core sequence 5'-CAC[GA]TG-3'. The MYC:MAX complex is a transcriptional activator, whereas the MAD:MAX complex is a repressor. May repress transcription via the recruitment of a chromatin remodeling complex containing H3 'Lys-9' histone methyltransferase activity.
Myc proto-oncogene protein (MYC, UniProt P01106). Transcription factor that binds DNA in a non-specific manner, yet also specifically recognizes the core sequence 5'-CAC[GA]TG-3'. Activates the transcription of growth-related genes.